Enzyme class EC 5.6.2.-: Isomerases > Isomerases altering macromolecular conformation > Enzymes altering nucleic acid conformation

Members:

- EC 5.6.2.1: DNA topoisomerase. ATP-independent breakage of single-stranded DNA, followed by passage and rejoining
- EC 5.6.2.2: DNA topoisomerase (ATP-hydrolyzing). ATP-dependent breakage, passage and rejoining of double-stranded DNA
- EC 5.6.2.3: DNA 5'-3' helicase. Couples ATP hydrolysis with the unwinding of duplex DNA at the replication fork by translocating in the 5'-3' direction
- EC 5.6.2.4: DNA 3'-5' helicase. Couples ATP hydrolysis with the unwinding of duplex DNA by translocating in the 3'-5' direction
- EC 5.6.2.5: RNA 5'-3' helicase. n ATP + n H2O + wound RNA = n ADP + n phosphate + unwound RNA
- EC 5.6.2.6: RNA 3'-5' helicase. n ATP + n H2O + wound RNA = n ADP + n phosphate + unwound RNA
- EC 5.6.2.7: DEAD-box RNA helicase. ATP + H2O + wound RNA = ADP + phosphate + unwound RNA
